Pathway figure: Fusarium mycotoxins: The major food contaminants
Paper: Fusarium mycotoxins: The major food contaminants. Zheng Qu, et al. mLife. 2024 Jun;3(2):176-206. PMC11211685, F5
Text mining of the figure suggests these Homo sapiens genes: TNF, BED, PTEN

Caption: The toxicological mechanisms of the main Fusarium mycotoxins. (A) DON‐induced oxidative stress can cause DNA damage, EnR stress, and the suppression of the PI3K/AKT pathway. Consequently, it can lead to a decrease in Bcl‐2 gene expression, an increase in Bax gene expression, and elevated levels of CytoC expression. It enhances the upregulated expression of Caspase 9 and Caspase 3 and induces apoptosis. DON can efficiently induce the activation of MAPKs through a mechanism referred to as the “ribotoxic stress response” and hijack the JAK2/STAT‐3 pathway to induce apoptosis, proinflammatory cytokine upregulation, and cell cycle arrest. DON also activates Caspase 8 to increase expression of Caspase 3 by the tumor necrosis factor‐α and Fas/FasL signaling pathways, leading to apoptosis. (B) FB1 disrupts sphingolipid metabolism, causing DNA damage and apoptosis through the PTEN/PI3K/AKT signaling pathway as well as oxidative stress, which further entrenches DNA damage and apoptosis and induces EnR stress. FB1‐induced EnR stress not only causes apoptosis by the JNK/p53/PUMA/Caspase 3 pathway but also leads to autophagy via signaling pathways mediated by IRE1, PERK, and AMPK. IRE1 can activate JNK, which results in the subsequent elevation of BECN1, ATG5, and ATG7 and the conversion of LC3‐I. PERK induces the expression of ATG5 and ATG7 to form the ATG5–ATG7 complex and promotes the conversion of LC3‐I into LC3‐II. Under EnR stress, AMPK inhibits the anabolic process of mTOR, thereby increasing the expression of autophagy‐related genes and triggering autophagy. (C) ZEA and its derivatives can bind to ERs to elicit estrogen‐like effects and promote cellular proliferation. ZEA‐induced DNA damage can upregulate ATM and ATR expression and activate DNA damage checkpoints CHK1 and CHK2 to repair DNA damage. Next, the expression levels of CDC25A and CDC25C are upregulated, which promotes the expression of CCNB1 and CDK1, thus preventing the cell cycle from exiting the G2/M phase. Moreover, ZEA can induce apoptosis and autophagy similar to FB1 and DON. Question marks indicate indeterminate roles. EnR, endoplasmic reticulum; MAPK, mitogen‐activated protein kinase.
